# References for The ATP-binding Cassette (ABC) Superfamily (TC 3.A.1) (part 3 of 3)

Pernil, R., S. Picossi, V. Mariscal, A. Herrero, and E. Flores. (2008). ABC-type amino acid uptake transporters Bgt and N-II of Anabaena sp. strain PCC 7120 share an ATPase subunit and are expressed in vegetative cells and heterocysts. Mol. Microbiol. 67: 1067-1080.
Perria, C.L., V. Rajamanickam, P.E. Lapinski, and M. Raghavan. (2006). Catalytic site modifications of TAP1 and TAP2 and their functional consequences. J. Biol. Chem. 281: 39839-39851.
Picossi, S., M.L. Montesinos, R. Pernil, C. Lichtlé, A. Herrero, and E. Flores. (2005). ABC-type neutral amino acid permease N-I is required for optimal diazotrophic growth and is repressed in the heterocysts of Anabaena sp. strain PCC 7120. Mol. Microbiol. 57: 1582-1592.
Pighin, J.A., H. Zheng, L.J. Balakshin, I.P. Goodman, T.L. Western, R. Jetter, L. Kunst, and A.L. Samuels. (2004). Plant cuticular lipid export requires an ABC transporter. Science 306: 702-704.
Pinkett, H.W., A.T. Lee, P. Lum, K.P. Locher, and D.C. Rees. (2007). An inward-facing conformation of a putative metal-chelate-type ABC transporter. Science 315: 373-377.
Podlesek, Z., A. Comino, B. Herzog-Velikonja, D. Zgur-Bertok, R. Komel, and M. Grabnar. (1995). Bacillus licheniformis bacitracin-resistance ABC transporter: relationship to mammalian multidrug resistance. Mol. Microbiol. 16: 969-976.
Posteraro, B., M. Sanguinetti, D. Sanglard, M. La Sorda, S. Boccia, L. Romano, G. Morace, and G. Fadda. (2003). Identification and characterization of a Cryptococcus neoformans ATP binding cassette (ABC) transporter-encoding gene, CnAFR1, involved in the resistance to fluconazole. Mol. Microbiol. 47: 357-371.
Pratte, B.S. and T. Thiel. (2006). High-affinity vanadate transport system in the cyanobacterium Anabaena variabilis ATCC 29413. J. Bacteriol. 188: 464-468.
Prévéral, S., L. Gayet, C. Moldes, J. Hoffmann, S. Mounicou, A. Gruet, F. Reynaud, R. Lobinski, J.M. Verbavatz, A. Vavasseur, and C. Forestier. (2009). A common highly conserved cadmium detoxification mechanism from bacteria to humans: heavy metal tolerance conferred by the ATP-binding cassette (ABC) transporter SpHMT1 requires glutathione but not metal-chelating phytochelatin peptides. J. Biol. Chem. 284: 4936-4943.
Prosecka, J., A.V. Orlov, Y.S. Fantin, V.V. Zinchenko, M.M. Babykin, and M. Tichy. (2009). A novel ATP-binding cassette transporter is responsible for resistance to viologen herbicides in the cyanobacterium Synechocystis sp. PCC 6803. FEBS J. 276: 4001-4011.
Quentin, Y. and G. Fichant. (2000). ABCdb: an ABC transporter database. J. Mol. Microbiol. Biotechnol. 2: 501-504.
Quintero, M.J., M.L. Montesinos, A. Herrero, and E. Flores. (2001). Identification of genes encoding amino acid permeases by inactivation of selected ORFs from the Synechocystis genomic sequence. Genome Res 11: 2034-2040.
Rafii, F. and M. Park. (2008). Detection and characterization of an ABC transporter in Clostridium hathewayi. Arch. Microbiol. 190: 417-426.
Raghuraman, G., P.E. Lapinski, and M. Raghavan. (2002). Tapasin interacts with the membrane-spanning domains of both TAP subunits and enhances the structural stability of TAP1 x TAP2 Complexes. J. Biol. Chem. 277: 41786-41794.
Raichaudhuri, A., M. Peng, V. Naponelli, S. Chen, R. Sánchez-Fernández, H. Gu, J.F. Gregory, 3rd, A.D. Hanson, and P.A. Rea. (2009). Plant Vacuolar ATP-binding Cassette Transporters That Translocate Folates and Antifolates in Vitro and Contribute to Antifolate Tolerance in Vivo. J. Biol. Chem. 284: 8449-8460.
Ramjeesingh, M., F. Ugwu, F.L. Stratford, L.J. Huan, C. Li, and C.E. Bear. (2008). The intact CFTR protein mediates ATPase rather than adenylate kinase activity. Biochem. J. 412: 315-321.
Randak, C.O. and M.J. Welsh. (2007). Role of CFTR's intrinsic adenylate kinase activity in gating of the Cl- channel. J. Bioenerg. Biomembr. 39: 473-479.
Rayapuram, N., J. Hagenmuller, J.M. Grienenberger, P. Giegé, and G. Bonnard. (2007). AtCCMA interacts with AtCcmB to form a novel mitochondrial ABC transporter involved in cytochrome c maturation in Arabidopsis. J. Biol. Chem. 282: 21015-21023.
Reid, G., P. Wielinga, N. Zelcer, I. van der Heijden, A. Kuil, M. de Haas, J. Wijnholds, and P. Borst. (2003). The human multidrug resistance protein MRP4 functions as a prostaglandin efflux transporter and is inhibited by nonsteroidal antiinflammatory drugs. Proc. Natl. Acad. Sci. USA 100: 9244-9249.
Reuter, G., T. Janvilisri, H. Venter, S. Shahi, L. Balakrishnan, and H.W. van Veen. (2003). The ATP binding cassette multidrug transporter LmrA and lipid transporter MsbA have overlapping substrate specificities. J. Biol. Chem. 278: 35193-35198.
Richard-Fogal, C.L., E.R. Frawley, and R.G. Kranz. (2008). Topology and function of CcmD in cytochrome c maturation. J. Bacteriol. 190: 3489-3493.
Richardson, J.S. and I.J. Oresnik. (2007). L-Rhamnose transport is sugar kinase (RhaK) dependent in Rhizobium leguminosarum bv. trifolii. J. Bacteriol. 189: 8437-8446.
Richardson, J.S., M.F. Hynes, and I.J. Oresnik. (2004). A genetic locus necessary for rhamnose uptake and catabolism in Rhizobium leguminosarum bv. trifolii. J. Bacteriol. 186: 8433-8442.
Riordan, J.R. (2008). CFTR function and prospects for therapy. Annu. Rev. Biochem. 77: 701-726.
Ritter, C.A., G. Jedlitschky, H. Meyer zu Schwabedissen, M. Grube, K. Köck, and H.K. Kroemer. (2005). Cellular export of drugs and signaling molecules by the ATP-binding cassette transporters MRP4 (ABCC4) and MRP5 (ABCC5). Drug Metab Rev 37: 253-278.
Rius, M., J. Hummel-Eisenbeiss, and D. Keppler. (2008). ATP-dependent transport of leukotrienes B4 and C4 by the multidrug resistance protein ABCC4 (MRP4). J Pharmacol Exp Ther 324: 86-94.
Rockwell, N.C., H. Wolfger, K. Kuchler, and J. Thorner. (2009). ABC transporter Pdr10 regulates the membrane microenvironment of Pdr12 in Saccharomyces cerevisiae. J. Membr. Biol. 229: 27-52.
Rodionov, D.A., A.G. Vitreschak, A.A. Mironov, and M.S. Gelfand. (2002). Comparative genomics of thiamin biosynthesis in procaryotes. New genes and regulatory mechanisms. J. Biol. Chem. 277: 48949-48959.
Rodionov, D.A., P. Hebbeln, A. Eudes, J. ter Beek, I.A. Rodionova, G.B. Erkens, D.J. Slotboom, M.S. Gelfand, A.L. Osterman, A.D. Hanson, and T. Eitinger. (2009). A novel class of modular transporters for vitamins in prokaryotes. J. Bacteriol. 191: 42-51.
Rodionov, D.A., P. Hebbeln, M.S. Gelfand, and T. Eitinger. (2006). Comparative and functional genomic analysis of prokaryotic nickel and cobalt uptake transporters: evidence for a novel group of ATP-binding cassette transporters. J. Bacteriol. 188: 317-327.
Rodriguez, G.M. and I. Smith. (2006). Identification of an ABC transporter required for iron acquisition and virulence in Mycobacterium tuberculosis. J. Bacteriol. 188: 424-430.
Rosenberg, M.F., A.B. Kamis, R. Callaghan, C.F. Higgins, and R.C. Ford. (2003). Three-dimensional structures of the mammalian multidrug resistance P-glycoprotein demonstrate major conformational changes in the transmembrane domains upon nucleotide binding. J. Biol. Chem. 278: 8294-8299.
Roth, J.R., J.G. Lawrence, M. Rubenfield, S. Kieffer-Higgins, and G.M. Church. (1993). Characterization of the cobalamin (vitamin B12) biosynthetic genes of Salmonella typhimurium. J. Bacteriol. 175: 3303-3316.
Ruknudin, A., D.H. Schulze, S.K. Sullivan, W.J. Lederer, and P.A. Welling. (1998). Novel subunit composition of a renal epithelial KATP channel. J. Biol. Chem. 273: 14165-14171.
Russo, D.M., A. Williams, A. Edwards, D.M. Posadas, C. Finnie, M. Dankert, J.A. Downie, and A. Zorreguieta. (2006). Proteins exported via the PrsD-PrsE type I secretion system and the acidic exopolysaccharide are involved in biofilm formation by Rhizobium leguminosarum. J. Bacteriol. 188: 4474-4486.
Ryndak, M.B., S. Wang, I. Smith, and G.M. Rodriguez. (2010). The Mycobacterium tuberculosis high-affinity iron importer, IrtA, contains an FAD-binding domain. J. Bacteriol. 192: 861-869.
Saito, A., T. Fujii, T. Shinya, N. Shibuya, A. Ando, and K. Miyashita. (2008). The msiK gene, encoding the ATP-hydrolysing component of N,N'-diacetylchitobiose ABC transporters, is essential for induction of chitinase production in Streptomyces coelicolor A3(2). Microbiology 154: 3358-3365.
Saum, R., A. Mingote, H. Santos, and V. Müller. (2009). Genetic analysis of the role of the ABC transporter Ota and Otb in glycine betaine transport in Methanosarcina mazei Gö1. Arch. Microbiol. 191: 291-301.
Saurin, W. and E. Dassa. (1994). Sequence relationships between integral inner membrane proteins of binding protein-dependent transport systems: evolution by recurrent gene duplications. Protein. Sci. 3: 325-344.
Saurin, W., M. Hofnung, and E. Dassa. (1999). Getting in or out: early segregation between importers and exporters in the evolution of ATP-binding cassette (ABC) transporters. J. Mol. Evol. 48: 22-41.
Schlösser, A., J. Jantos, K. Hackmann, and H. Schrempf. (1999). Characterization of the binding protein-dependent cellobiose and cellotriose transport system of the cellulose degrader Streptomyces reticuli. Appl. Environ. Microbiol. 65: 2636-2643.
Schlösser, A., T. Kampers, and H. Schrempf. (1997). The Streptomyces ATP-binding component MsiK assists in cellobiose and maltose transport. J. Bacteriol. 179: 2092-2095.
Schmidt, S., K. Pflüger, S. Kögl, R. Spanheimer, and V. Müller. (2007). The salt-induced ABC transporter Ota of the methanogenic archaeon Methanosarcina mazei Gö1 is a glycine betaine transporter. FEMS Microbiol. Lett. 277: 44-49.
Schmitt, L. and R. Tampé. (2002). Structure and mechanism of ABC transporters. Curr. Opin. Struct. Biol. 12: 754-760.
Schneider, E. and S. Hunke. (1998). ATP-binding-cassette (ABC) transport systems: functional and structural aspects of the ATP-hydrolyzing subunits/domains. FEMS Microbiol. Rev. 22: 1-20.
Schrodt, S., J. Koch, and R. Tampé. (2006). Membrane topology of the transporter associated with antigen processing (TAP1) within an assembled functional peptide-loading complex. J. Biol. Chem. 281: 6455-6462.
Schuetzer-Muehlbauer, M., B. Willinger, G. Krapf, S. Enzinger, E. Presterl, and K. Kuchler. (2003). The Candida albicans Cdr2p ATP-binding cassette (ABC) transporter confers resistance to caspofungin. Mol. Microbiol. 48: 225-235.
Schulz, H., R.A. Fabianek, E.C. Pellicioli, H. Hennecke, and L. Thöny-Meyer. (1999). Heme transfer to the heme chaperone CcmE during cytochrome c maturation requires the CcmC protein, which may function independently of the ABC-transporter CcmAB. Proc. Natl. Acad. Sci. USA 96: 6462-6467.
Seidler, U., A.K. Singh, A. Cinar, M. Chen, J. Hillesheim, B. Hogema, and B. Riederer. (2009). The role of the NHERF family of PDZ scaffolding proteins in the regulation of salt and water transport. Ann. N.Y. Acad. Sci. 1165: 249-260.
Sekowska, A., S. Robin, J.J. Daudin, A. Hénaut, and A. Danchin. (2001). Extracting biological information from DNA arrays: an unexpected link between arginine and methionine metabolism in Bacillus subtilis. Genome Biol 2: RESEARCH0019.
Shani, N., P.A. Watkins, and D. Valle. (1995). PXA1, a possible Saccharomyces cerevisiae ortholog of the human adrenoleukodystrophy gene. Proc. Natl. Acad. Sci. USA 92: 6012-6016.
Shao, H., D. James, R.J. Lamont, and D.R. Demuth. (2007). Differential interaction of Aggregatibacter (Actinobacillus) actinomycetemcomitans LsrB and RbsB proteins with autoinducer 2. J. Bacteriol. 189: 5559-5565.
Sharma, K.G., D.L. Mason, G. Liu, P.A. Rea, A.K. Bachhawat, and S. Michaelis. (2002). Localization, regulation, and substrate transport properties of Bpt1p, a Saccharomyces cerevisiae MRP-type ABC transporter. Eukaryot. Cell. 1: 391-400.
Shukla, S., V. Rai, P. Saini, D. Banerjee, A.K. Menon, and R. Prasad. (2007). Candida drug resistance protein 1, a major multidrug ATP binding cassette transporter of Candida albicans, translocates fluorescent phospholipids in a reconstituted system. Biochemistry 46: 12081-12090.
Shulami, S., O. Gat, A.L. Sonenshein, and Y. Shoham. (1999). The glucuronic acid utilization gene cluster from Bacillus stearothermophilus T-6. J. Bacteriol. 181: 3695-3704.
Singh, B. and K.H. Röhm. (2008). Characterization of a Pseudomonas putida ABC transporter (AatJMQP) required for acidic amino acid uptake: biochemical properties and regulation by the Aau two-component system. Microbiology 154: 797-809.
Sleator, R.D., H.H. Wemekamp-Kamphuis, C.G. Gahan, T. Abee, and C. Hill. (2005). A PrfA-regulated bile exclusion system (BilE) is a novel virulence factor in Listeria monocytogenes. Mol. Microbiol. 55: 1183-1195.
Smith, A.J., A. van Helvoort, G. van Meer, K. Szabo, E. Welker, G. Szakacs, A. Varadi, B. Sarkadi, and P. Borst. (2000). MDR3 P-glycoprotein, a phosphatidylcholine translocase, transports several cytotoxic drugs and directly interacts with drugs as judged by interference with nucleotide trapping. J. Biol. Chem. 275: 23530-23539.
Smriti, , P. Zou, and H.S. McHaourab. (2009). Mapping Daunorubicin-binding Sites in the ATP-binding Cassette Transporter MsbA Using Site-specific Quenching by Spin Labels. J. Biol. Chem. 284: 13904-13913.
Solbiati, J.O., M. Ciaccio, R.N. Farías, J.E. González-Pastor, F. Moreno, and R.A. Salomón. (1999). Sequence analysis of the four plasmid genes required to produce the circular peptide antibiotic microcin J25. J. Bacteriol. 181: 2659-2662.
Soriano, E.V., K.R. Rajashankar, J.W. Hanes, S. Bale, T.P. Begley, and S.E. Ealick. (2008). Structural similarities between thiamin-binding protein and thiaminase-I suggest a common ancestor. Biochemistry 47: 1346-1357.
Sperandio, B., C. Gautier, S. McGovern, D.S. Ehrlich, P. Renault, I. Martin-Verstraete, and E. Guédon. (2007). Control of methionine synthesis and uptake by MetR and homocysteine in Streptococcus mutans. J. Bacteriol. 189: 7032-7044.
Stauff, D.L., D. Bagaley, V.J. Torres, R. Joyce, K.L. Anderson, L. Kuechenmeister, P.M. Dunman, and E.P. Skaar. (2008). Staphylococcus aureus HrtA is an ATPase required for protection against heme toxicity and prevention of a transcriptional heme stress response. J. Bacteriol. 190: 3588-3596.
Stewart, J.B. and M.A. Hermodson. (2003). Topology of RbsC, the membrane component of the Escherichia coli ribose transporter. J. Bacteriol. 185: 5234-5239.
Stumpe, S. and E.P. Bakker. Requirement of a large K+-uptake capacity and of extracytoplasmic protease activity for protamine resistance of Escherichia coli. Arch. Microbiol. 167: 126-136.
Suzuki, H., T. Koyanagi, S. Izuka, A. Onishi, and H. Kumagai. (2005). The yliA, -B, -C, and -D genes of Escherichia coli K-12 encode a novel glutathione importer with an ATP-binding cassette. J. Bacteriol. 187: 5861-5867.
Taga, M.E., J.L. Semmelhack, and B.L. Bassler. (2001). The LuxS-dependent autoinducer AI-2 controls the expression of an ABC transporter that functions in AI-2 uptake in Salmonella typhimurium. Mol. Microbiol. 42: 777-793.
Taga, M.E., S.T. Miller, and B.L. Bassler. (2003). Lsr-mediated transport and processing of AI-2 in Salmonella typhimurium. Mol. Microbiol. 50: 1411-1427.
Tam, R. and M.H. Saier, Jr. (1993). Structural, functional, and evolutionary relationships among extracellular solute-binding receptors of bacteria. Microbiol Rev 57: 320-346.
Tanabe, T., T. Funahashi, H. Nakao, S. Miyoshi, S. Shinoda, and S. Yamamoto. (2003). Identification and characterization of genes required for biosynthesis and transport of the siderophore vibrioferrin in Vibrio parahaemolyticus. J. Bacteriol. 185: 6938-6949.
Tang, C. and J.F. Oram. (2009). The cell cholesterol exporter ABCA1 as a protector from cardiovascular disease and diabetes. Biochim. Biophys. Acta. 1791: 563-572.
Taniguchi, N. and H. Tokuda. (2008). Molecular events involved in a single cycle of ligand transfer from an ATP binding cassette transporter, LolCDE, to a molecular chaperone, LolA. J. Biol. Chem. 283: 8538-8544.
Tauch, A., S. Krieft, A. Pühler, and J. Kalinowski. (1999). The tetAB genes of the Corynebacterium striatum R-plasmid pTP10 encode an ABC transporter and confer tetracycline, oxytetracycline and oxacillin resistance in Corynebacterium glutamicum. FEMS Microbiol. Lett. 173: 203-209.
Terasaka, K., J.J. Blakeslee, B. Titapiwatanakun, W.A. Peer, A. Bandyopadhyay, S.N. Makam, O.R. Lee, E.L. Richards, A.S. Murphy, F. Sato, and K. Yazaki. (2005). PGP4, an ATP binding cassette P-glycoprotein, catalyzes auxin transport in Arabidopsis thaliana roots. Plant Cell 17: 2922-2939.
Thöny-Meyer, L. (1997). Biogenesis of respiratory cytochromes in bacteria. Microbiol. Mol. Biol. Rev. 61: 337-376.
Thomas, G.H. (2010). Homes for the orphans: utilization of multiple substrate-binding proteins by ABC transporters. Mol. Microbiol. 75: 6-9.
Thompson, S.A., O.L. Shedd, K.C. Ray, M.H. Beins, J.P. Jorgensen, and M.J. Blaser. (1998). Campylobacter fetus surface layer proteins are transported by a type I secretion system. J. Bacteriol. 180: 6450-6458.
Tikhonova, E.B., V.K. Devroy, S.Y. Lau, and H.I. Zgurskaya. (2007). Reconstitution of the Escherichia coli macrolide transporter: the periplasmic membrane fusion protein MacA stimulates the ATPase activity of MacB. Mol. Microbiol. 63: 895-910.
Tjalsma, H., A. Bolhuis, J.D. Jongbloed, S. Bron, and J.M. van Dijl. (2000). Signal peptide-dependent protein transport in Bacillus subtilis: a genome-based survey of the secretome. Microbiol. Mol. Biol. Rev. 64: 515-547.
Tommasini, R., E. Vogt, M. Fromenteau, S. Hörtensteiner, P. Matile, N. Amrhein, and E. Martinoia. (1998). An ABC-transporter of Arabidopsis thaliana has both glutathione-conjugate and chlorophyll catabolite transport activity. Plant J. 13: 773-780.
Torres, C., C. Galián, C. Freiberg, J.R. Fantino, and J.M. Jault. (2009). The YheI/YheH heterodimer from Bacillus subtilis is a multidrug ABC transporter. Biochim. Biophys. Acta. 1788: 615-622.
Tsujibo, H., M. Kosaka, S. Ikenishi, T. Sato, K. Miyamoto, and Y. Inamori. (2004). Molecular characterization of a high-affinity xylobiose transporter of Streptomyces thermoviolaceus OPC-520 and its transcriptional regulation. J. Bacteriol. 186: 1029-1037.
Tsuruoka, S., K. Ishibashi, H. Yamamoto, M. Wakaumi, M. Suzuki, G.J. Schwartz, M. Imai, and A. Fujimura. (2002). Functional analysis of ABCA8, a new drug transporter. Biochem. Biophys. Res. Commun. 298: 41-45.
Turi, T.G. and J.K. Rose. (1995). Characterization of a novel Schizosaccharomyces pombe multidrug resistance transporter conferring brefeldin A resistance. Biochem. Biophys. Res. Commun. 213: 410-418.
Ueda, K., K. Oinuma, G. Ikeda, K. Hosono, Y. Ohnishi, S. Horinouchi, and T. Beppu. (2002). AmfS, an extracellular peptidic morphogen in Streptomyces griseus. J. Bacteriol. 184: 1488-1492.
Valladares, A., M.L. Montesinos, A. Herrero, and E. Flores. (2002). An ABC-type, high-affinity urea permease identified in cyanobacteria. Mol. Microbiol. 43: 703-715.
Van Bibber, M., C. Bradbeer, N. Clark, and J.R. Roth. (1999). A new class of cobalamin transport mutants (btuF) provides genetic evidence for a periplasmic binding protein in Salmonella typhimurium. J. Bacteriol. 181: 5539-5541.
van der Does, C., C. Presenti, K. Schulze, S. Dinkelaker, and R. Tampé. (2006). Kinetics of the ATP hydrolysis cycle of the nucleotide-binding domain of Mdl1 studied by a novel site-specific labeling technique. J. Biol. Chem. 281: 5694-5701.
van der Heide, T. and B. Poolman. (2002). ABC transporters: one, two or four extracytoplasmic substrate-binding sites? EMBO Rep 3: 938-943.
van der Ploeg, J.R., M.A. Weiss, E. Saller, H. Nashimoto, N. Saito, M.A. Kertesz, and T. Leisinger. (1996). Identification of sulfate starvation-regulated genes in Escherichia coli: a gene cluster involved in the utilization of taurine as a sulfur source. J. Bacteriol. 178: 5438-5446.
van Endert, P.M. (1999). Role of nucleotides and peptide substrate for stability and functional state of the human ABC family transporters associated with antigen processing. J. Biol. Chem. 274: 14632-14638.
van Roermund, C.W., W.F. Visser, L. Ijlst, A. van Cruchten, M. Boek, W. Kulik, H.R. Waterham, and R.J. Wanders. (2008). The human peroxisomal ABC half transporter ALDP functions as a homodimer and accepts acyl-CoA esters. FASEB J. 22: 4201-4208.
van Veen, H.W. and W.N. Konings. (1998). The ABC family of multidrug transporters in microorganisms. Biochim. Biophys. Acta. 1365: 31-36.
van Veen, H.W., A. Margolles, M. Müller, C.F. Higgins, and W.N. Konings. (2000). The homodimeric ATP-binding cassette transporter LmrA mediates multidrug transport by an alternating two-site (two-cylinder engine) mechanism. EMBO. J. 19: 2503-2514.
Vanderpool, C.K. and S.K. Armstrong. (2004). Integration of environmental signals controls expression of Bordetella heme utilization genes. J. Bacteriol. 186: 938-948.
Vatamaniuk, O.K., E.A. Bucher, M.V. Sundaram, and P.A. Rea. (2005). CeHMT-1, a putative phytochelatin transporter, is required for cadmium tolerance in Caenorhabditis elegans. J. Biol. Chem. 280: 23684-23690.
Velamakanni, S., Y. Yao, D.A. Gutmann, and H.W. van Veen. (2008). Multidrug transport by the ABC transporter Sav1866 from Staphylococcus aureus. Biochemistry 47: 9300-9308.
Villarreal, D.M., C.L. Phillips, A.M. Kelley, S. Villarreal, A. Villaloboz, P. Hernandez, J.S. Olson, and D.P. Henderson. (2008). Enhancement of recombinant hemoglobin production in Escherichia coli BL21(DE3) containing the Plesiomonas shigelloides heme transport system. Appl. Environ. Microbiol. 74: 5854-5856.
Vincent, P.A. and R.D. Morero. (2009). The structure and biological aspects of peptide antibiotic microcin J25. Curr. Med. Chem. 16: 538-549.
Wakabayashi, K., H. Nakagawa, A. Tamura, S. Koshiba, K. Hoshijima, M. Komada, and T. Ishikawa. (2007). Intramolecular disulfide bond is a critical check point determining degradative fates of ATP-binding cassette (ABC) transporter ABCG2 protein. J. Biol. Chem. 282: 27841-27846.
Wakabayashi, Y., H. Kipp, and I.M. Arias. (2006). Transporters on demand: intracellular reservoirs and cycling of bile canalicular ABC transporters. J. Biol. Chem. 281: 27669-27673.
Walshaw, D.L. and P.S. Poole. (1996). The general L-amino acid permease of Rhizobium leguminosarum is an ABC uptake system that also influences efflux of solutes. Mol. Microbiol. 21: 1239-1252.
Walshaw, D.L., S. Lowthorpe, A. East, and P.S. Poole. (1997). Distribution of a sub-class of bacterial ABC polar amino acid transporter and identification of an N-terminal region involved in solute specificity. FEBS Lett. 414: 397-401.
Wang, F., X. Xiao, A. Saito, and H. Schrempf. (2002). Streptomyces olivaceoviridis possesses a phosphotransferase system that mediates specific, phosphoenolpyruvate-dependent uptake of N-acetylglucosamine. Mol. Genet. Genomics 268: 344-351.
Wang, H., E.W. Lee, X. Cai, Z. Ni, L. Zhou, and Q. Mao. (2008). Membrane topology of the human breast cancer resistance protein (BCRP/ABCG2) determined by epitope insertion and immunofluorescence. Biochemistry 47: 13778-13787.
Wang, J., F. Sun, D.W. Zhang, Y. Ma, F. Xu, J.D. Belani, J.C. Cohen, H.H. Hobbs, and X.S. Xie. (2006). Sterol transfer by ABCG5 and ABCG8: in vitro assay and reconstitution. J. Biol. Chem. 281: 27894-27904.
Wang, Y., T.W. Loo, M.C. Bartlett, and D.M. Clarke. (2007). Correctors promote maturation of cystic fibrosis transmembrane conductance regulator (CFTR)-processing mutants by binding to the protein. J. Biol. Chem. 282: 33247-33251.
Ward, A., C.L. Reyes, J. Yu, C.B. Roth, and G. Chang. (2007). Flexibility in the ABC transporter MsbA: Alternating access with a twist. Proc. Natl. Acad. Sci. USA 104: 19005-19010.
Watanabe, S., Y. Oguchi, N. Yokota, and H. Tokuda. (2007). Large-scale preparation of the homogeneous LolA lipoprotein complex and efficient in vitro transfer of lipoproteins to the outer membrane in a LolB-dependent manner. Protein. Sci. 16: 2741-2749.
Webb, A.J. and A.H. Hosie. (2006). A member of the second carbohydrate uptake subfamily of ATP-binding cassette transporters is responsible for ribonucleoside uptake in Streptococcus mutans. J. Bacteriol. 188: 8005-8012.
Webb, A.J., K.A. Homer, and A.H. Hosie. (2008). Two closely related ABC transporters in Streptococcus mutans are involved in disaccharide and/or oligosaccharide uptake. J. Bacteriol. 190: 168-178.
Webb, E., K. Claas, and D. Downs. (1998). thiBPQ encodes an ABC transporter required for transport of thiamine and thiamine pyrophosphate in Salmonella typhimurium. J. Biol. Chem. 273: 8946-8950.
White, J.P., J. Prell, V.K. Ramachandran, and P.S. Poole. (2009). Characterization of a {gamma}-aminobutyric acid transport system of Rhizobium leguminosarum bv. viciae 3841. J. Bacteriol. 191: 1547-1555.
Willis, L.B. and G.C. Walker. (1999). A novel Sinorhizobium meliloti operon encodes an α-glucosidase and a periplasmic-binding-protein-dependent transport system for α-glucosides. J. Bacteriol. 181: 4176-4184.
Woodson, J.D., A.A. Reynolds, and J.C. Escalante-Semerena. (2005). ABC transporter for corrinoids in Halobacterium sp. strain NRC-1. J. Bacteriol. 187: 5901-5909.
Wooff, E., S.L. Michell, S.V. Gordon, M.A. Chambers, S. Bardarov, W.R. Jacobs, Jr, R.G. Hewinson, and P.R. Wheeler. (2002). Functional genomics reveals the sole sulphate transporter of the Mycobacterium tuberculosis complex and its relevance to the acquisition of sulphur in vivo. Mol. Microbiol. 43: 653-663.
Wu, L.F. and M.A. Mandrand-Berthelot. (1995). A family of homologous substrate-binding proteins with a broad range of substrate specificity and dissimilar biological functions. Biochimie 77: 744-750.
Wu, T.K., Y.K. Wang, Y.C. Chen, J.M. Feng, Y.H. Liu, and T.Y. Wang. (2007). Identification of a Vibrio furnissii oligopeptide permease and characterization of its in vitro hemolytic activity. J. Bacteriol. 189: 8215-8223.
Xu, C., J. Fan, W. Riekhof, J.E. Froehlich, and C. Benning. (2003). A permease-like protein involved in ER to thylakoid lipid transfer in Arabidopsis. EMBO. J. 22: 2370-2379.
Xu, J., Y. Liu, Y. Yang, S. Bates, and J.T. Zhang. (2004). Characterization of oligomeric human half-ABC transporter ATP-binding cassette G2. J. Biol. Chem. 279: 19781-19789.
Xu, Y., S.H. Sim, K.H. Nam, X.L. Jin, H.M. Kim, K.Y. Hwang, K. Lee, and N.C. Ha. (2009). Crystal structure of the periplasmic region of MacB, a noncanonic ABC transporter. Biochemistry 48: 5218-5225.
Yamanaka, H., H. Kobayashi, E. Takahashi, and K. Okamoto. (2008). MacAB is involved in the secretion of Escherichia coli heat-stable enterotoxin II. J. Bacteriol. 190: 7693-7698.
Yang, K., M. Wang, and W.W. Metcalf. (2009). Uptake of glycerol-2-phosphate via the ugp-encoded transporter in Escherichia coli K12. J. Bacteriol. [Epub: Ahead of Print]
Yoneyama, F., Y. Imura, K. Ohno, T. Zendo, J. Nakayama, K. Matsuzaki, and K. Sonomoto. (2009). Peptide-lipid huge toroidal pore: a new antimicrobial mechanism mediated by a lactococcal bacteriocin, lacticin Q. Antimicrob. Agents Chemother. [Epub: Ahead of Print]
Yoshimura, K. and T. Kouyama. (2008). Structural role of bacterioruberin in the trimeric structure of archaerhodopsin-2. J. Mol. Biol. 375: 1267-1281.
Yoshiura, K., A. Kinoshita, T. Ishida, A. Ninokata, T. Ishikawa, T. Kaname, M. Bannai, K. Tokunaga, S. Sonoda, R. Komaki, M. Ihara, V.A. Saenko, G.K. Alipov, I. Sekine, K. Komatsu, H. Takahashi, M. Nakashima, N. Sosonkina, C.K. Mapendano, M. Ghadami, M. Nomura, D.S. Liang, N. Miwa, D.K. Kim, A. Garidkhuu, N. Natsume, T. Ohta, H. Tomita, A. Kaneko, M. Kikuchi, G. Russomando, K. Hirayama, M. Ishibashi, A. Takahashi, N. Saitou, J.C. Murray, S. Saito, Y. Nakamura, and N. Niikawa. (2006). A SNP in the ABCC11 gene is the determinant of human earwax type. Nat. Genet. 38: 324-330.
Yost, C.K., A.M. Rath, T.C. Noel, and M.F. Hynes. (2006). Characterization of genes involved in erythritol catabolism in Rhizobium leguminosarum bv. viciae. Microbiology 152: 2061-2074.
Young, J. and I.B. Holland. (1999). ABC transporters: bacterial exporters-revisited five years on. Biochim. Biophys. Acta. 1461: 177-200.
Young, L., K. Leonhard, T. Tatsuta, J. Trowsdale, and T. Langer. (2001). Role of the ABC transporter Mdl1 in peptide export from mitochondria. Science 291: 2135-2138.
Yum, S., Y. Xu, S. Piao, S.H. Sim, H.M. Kim, W.S. Jo, K.J. Kim, H.S. Kweon, M.H. Jeong, H. Jeon, K. Lee, and N.C. Ha. (2009). Crystal structure of the periplasmic component of a tripartite macrolide-specific efflux pump. J. Mol. Biol. 387: 1286-1297.
Zhang, D.W., G.A. Graf, R.D. Gerard, J.C. Cohen, and H.H. Hobbs. (2006). Functional asymmetry of nucleotide-binding domains in ABCG5 and ABCG8. J. Biol. Chem. 281: 4507-4516.
Zhang, H., J.P. Herman, H. Bolton, Jr, Z. Zhang, S. Clark, and L. Xun. (2007). Evidence that bacterial ABC-type transporter imports free EDTA for metabolism. J. Bacteriol. 189: 7991-7997.
Zhang, L. and T.F. Mah. (2008). Involvement of a novel efflux system in biofilm-specific resistance to antibiotics. J. Bacteriol. 190: 4447-4452.
Zhang, W.K., D. Wang, Y. Duan, M.M. Loy, H.C. Chan, and P. Huang. (2010). Mechanosensitive gating of CFTR. Nat. Cell Biol. 12: 507-512.
Zhang, Y. and V.N. Gladyshev. (2008). Molybdoproteomes and evolution of molybdenum utilization. J. Mol. Biol. 379: 881-899.
Zhang, Z., J.N. Feige, A.B. Chang, I.J. Anderson, V.M. Brodianski, A.G. Vitreschak, M.S. Gelfand, and M.H. Saier, Jr. (2003). A transporter of Escherichia coli specific for L- and D-methionine is the prototype for a new family within the ABC superfamily. Arch. Microbiol. 180: 88-100.
Zhao, C., W. Haase, R. Tampé, and R. Abele. (2008). Peptide specificity and lipid activation of the lysosomal transport complex ABCB9 (TAPL). J. Biol. Chem. 283: 17083-17091.